Pathway figure: Proposed molecular targets of RNS in B
Paper: Nitrosative damage to free and zinc-bound cysteine thiols underlies nitric oxide toxicity in wild-type Borrelia burgdorferi. Travis J Bourret, et al. Mol Microbiol. 2011 Jul;81(1):259-273. PMC3147059, Fig. 8
Text mining of the figure suggests these Homo sapiens genes: TYR, NBL1, NAPA, NR1H2, FBXO3

Caption: Proposed molecular targets of RNS in B. burgdorferi. Throughout its infectious cycle B. burgdorferi encounters RNS capable of modifying or damaging diverse biomolecules. 1. Unlike ROS, RNS do not trigger lipid peroxidation of polyunsaturated fatty acids in the B. burgdorferi cell membrane. 2. Tyrosine residues of B. burgdorferi proteins are susceptible to nitration by ONOO-, but not by the RNS produced by DEA/NO. 3. Free and zinc-bound cysteine thiols are primary targets of RNS in B. burgdorferi. This study has identified BosR, NapA and the BB0445-encoded fructose-1,6-bisphosphate aldolase (Fba) as specific targets of RNS. 4. B. burgdorferi DNA damaged by RNS is efficiently repaired by DNA repair systems including the nucleotide excision repair (NER) pathway (UvrA, UvrB and UvrC).
